Regulon: IME1 regulon (part 4 of 4)
Species: Saccharomyces cerevisiae S288c
Database: YEASTRACT+
Systematic name: YJR094C
Product: transcription factor IME1
Targets: 5264 genes: 14 with DNA binding evidence, 5263 with expression evidence, 13 with both
Sign: positive means that the factor raises the gene's expression

CBR1, TED1, IRR1, RPB3, HIS6, FAF1, RPL2B, YIL014C-A, URM1, BET1, CFD1, SQT1, YVH1, DCG1, DAL7, DAL3, NRE1, IMA5, NUC1, ACO2, PHO90, ELO1, SOP4, RPS14B, RPS22A,
RPL39, SWE1, MNN5, PFD1, RPL17B, RFA3, JJJ2, CIS3, INO1, RPA34, SFH5, TIF2, GLG2, RPS21B, LCB3, URA2, TRK1, SPT10, NIT2, GCD14, MTC1, ALB1, RPE1, YJL118W, NCA3,
ASF1, UTP10, PAM16, SAP185, PHS1, BCK1, RNR2, VTC4, RPC17, NOP9, MPP10, POL31, TDH2, SPC1, TMA22, ILV3, BNA1, RBH2, GEA1, URB2, POL32, TAH11, ANB1, RPA12, YAE1,
RFC2, HAM1, LIA1, NPA3, MOG1, MIR1, STE18, BUD4, RPL43B, SFC1, JJJ3, NNF1, STE24, ILM1, ATP2, RPS5, YJR124C, EFM3, MNS1, NMD5, IML1, HOM6, PMT4, MGM101, RPS4A,
FRE2, COS9, URA1, OXP1, UBA1, LOS1, DPH2, PRS1, RPL17A, EBP2, TPK3, MCD4, KDX1, RPS27A, RSM22, SRP102, GPM1, RPT1, RPC25, LTV1, SHE2, OAC1, VPH2, APN1, RAD27,
ABF1, KTI12, GFA1, HSL1, UTP11, CWP2, CWP1, MIF2, MDH1, TEF4, VMA5, DHR2, YNK1, FBA1, TMA19, CSE4, PRI2, YKL033W-A, TTI1, MAE1, TCD2, URA6, MAK11, MFI2, URB1,
MRT4, LAC1, RPL14A, TOF2, PRY2, DBP7, RPC37, GCN3, BCH2, DAL80, KAE1, GAP1, SHB17, UIP5, TRM2, RPS21A, TIF1, UTP30, YKR070W, DRE2, MSA2, TRZ1, RPF2, NUP133, PRP16,
PXL1, SRP40, PTR2, RPL40B, PCK1, BAS1, MHT1, GTT2, COF1, RPL8B, GRC3, RIX7, TPO1, SSA2, HIF1, SPA2, DPS1, YEH1, SOF1, DRS1, NOC3, CMS1, NSE1, RLP24, PPR1,
BRE2, MEU1, POM34, IRC25, IZH3, AAT2, RPL15A, YLR030W, YLR031W, RAD5, COX12, TRX1, PDC1, YLR046C, RPS0B, EMA19, FCF2, ERG3, MNL2, FRS1, RPL22A, BMT6, SND2, FYV7, LAM6,
RFU1, RPL10, FMP25, EMP46, EMP70, SMC4, GAA1, ERG27, CDC45, YLR126C, DIP2, PDC5, DPH6, SPE4, SMD3, STM1, ACS2, RNH203, RPS31, UPS2, APS1, DPH5, IDP2, CBF5, YLR179C,
SAM1, TOS4, RPL37A, EMG1, MDL1, HCR1, PWP1, NOP56, YKE2, PNP1, CLB4, TUB4, CPR6, RSA3, UTP13, BUR2, EST1, TOP3, THI7, GPN3, YEF3, HAP1, TMA7, RPS28B, MCM5,
DBP9, RSO55, NNT1, YLR287C, RPS30A, GSP1, YLR296W, EXG1, MET17, ACO1, STT4, SPH1, CDC3, BUD6, RPL38, RPS25B, NUP2, SGD1, RPP0, FKS1, RPL26A, BUD8, TAL1, ILV5, YLR363W-A,
GRX8, RPS22B, ELO3, FBP1, SMC6, IKI3, SWC7, VAC14, RPS29A, CCW14, AFG2, DUS3, DUS4, RPL31B, UTP21, CTR3, YLR419W, SEN1, IMD3, CNA1, TSR2, CAR2, LSM3, SEC39, RPS1A,
SIR3, VMA6, RPL6B, FPR4, LEU3, ERG13, PGA3, PHO84, GTR1, DAT1, COQ5, ZDS2, YML108W, URA5, MDM1, NUP188, CAC2, ARG81, VPS9, YML096W, GIM5, UTP14, TUB1, YML083C, YML082W,
DUS1, CPR3, FPR3, RPL6A, ORC1, TEM1, RPS1B, PIF1, OGG1, HUG1, IMD4, SPC2, YOX1, RPS18B, RPS17A, APT1, OST6, TRM9, ERV25, RAD33, ERG6, MIX17, PLB2, SEC59, BUD22,
ERG5, CCS1, CSM3, ERB1, AVO2, NAT4, SDD2, PDS5, CTF18, SEC14, UTP15, SRT1, LAF1, ILV2, ASC1, SPC24, SHH3, PKR1, STO1, SAS2, ECM16, POM152, RRB1, JLP2, CIN4,
RPL13B, RPS16A, FDO1, NDE1, TIF34, SIP18, MMT1, RTP1, HSC82, YMR187C, RPL36A, CIK1, ERG2, HFA1, SCJ1, GAS3, GUA1, ERG8, UBP8, TAF7, RRP5, RPS10B, RNT1, YHM2, RPL20A,
COA6, RKR1, TRM732, TIF11, SAP30, CUE1, TMA23, HAS1, ATM1, ADH2, FKS3, GAS1, PSE1, NIP1, UPA2, PRE5, ADH6, SNZ2, EMW1, RFA2, STB1, KRI1, RPS19B, RPL18B, TOS6,
TRF5, CLA4, PUS4, MID1, RFC3, PCL1, WSC2, POP3, HCH1, ERG24, GOR1, TOF1, POL2, SIP3, FOL1, GIS2, RTC4, TEX1, RPA49, CRS1, VPS75, BNI4, CSL4, JJJ1, POP1,
ADE12, MGS1, PPN2, RAP1, SSB2, RIO2, PSY2, IPI3, PBR1, RPS3, NOP13, APC1, PSD1, BNI5, RIA1, YNL162W-A, RPL42A, RPC31, PGA2, ALF1, MEP2, AAH1, FPR1, KRE33, CPT1,
NRK1, SPC98, NAF1, NMA111, NCS2, MLS1, RPC19, DBP2, CYB5, NOP15, POL1, RPS7B, RHO2, MKT1, PMS1, IMP4, RPL16B, FKH2, RPL9B, YDJ1, GCD10, NOP2, OCA2, IDH1, BCL1,
FAP1, RCM1, HDA1, PYP1, HRB1, RLP7, CIT1, RPC34, URK1, SMM1, RCF2, YNR021W, MPP6, BUD17, ZNG1, ALG12, DBP6, MRX15, MVD1, LYS9, NOG2, ESF2, BIO4, YNR061C, FRE7,
PSF3, CTR9, NOP8, PPM2, RTC1, YGK3, RPL25, MDH2, TRM13, TRM11, RPS19A, RPL18A, YOL107W, WRS1, TRM10, YPQ1, MSH2, ADH1, REX4, BRX1, NUF2, PSH1, SPE2, NOP12, RPS15,
RPP2A, SMC5, TSR4, DIS3, TAT2, ESC8, YOL014W, RCL1, CSI2, TOP1, RRP6, UTP23, SGT2, ERP4, HSP10, SFM1, BUB3, STI1, EXO1, AKR2, DBP5, RAT1, ETT1, NOB1, RPL3,
SGO1, CDC21, RTS2, BUD21, LPX1, TMA46, ARF3, RKI1, RPS7A, KTR1, RAS1, LEU9, CEX1, RPO31, IAH1, RGA1, EFT1, IDH2, ELG1, PNO1, SPP2, PDR5, GET4, SEY1, SWT1,
RPS28A, GLN4, RPS30B, MSB1, SLK19, NOC2, RPB10, RUD3, RFC1, RPB8, KIN4, RPL33B, PUS7, SRL1, TUM1, TMA16, NAT5, GCD1, RBL2, PAC1, FSF1, YTM1, FSH3, PLP2, YOR283W,
HUA2, RRP36, RPS10A, RRS1, MBF1, BUD7, RAX1, MCH5, SNU66, NOP58, RPL20B, SPS4, SFG1, GNT1, PMT3, PRO2, MYO2, VMA4, ALA1, RPA43, RPA190, YOR342C, TYE7, PUT4, GDS1,
PRT1, RAD17, RPS12, MRS6, GDH1, FRE3, FIT2, YOR389W, FEX1, ERR1, ERR2, SAM4, ATP15, ACM1, DIM1, KEL3, FUM1, VIK1, RPL36B, YPL245W, HSP82, YAR1, SUI3, VMA11, ALG5,
NEW1, RPL1A, SAR1, BMS1, PUS1, NIP7, IPL1, RKM1, TYW1, RPL7B, MF(ALPHA)1, RTT10, TRE1, SPT14, CDC60, RAD53, NOP53, POC4, RPL33A, RPL5, NAN1, IDI1, PEX25, CAR1, YPL108W,
SSE1, NOG1, GLR1, RPS6A, ELP3, RPS9A, YPL080C, RPL21B, ATP4, HTC1, ALD6, PDR12, SGF11, NOP4, EGD1, PMA2, ERG10, RRP12, RQC2, CHL1, ICL2, RPA135, TIF6, DSS4, RLF2,
ATP20, NTO1, HTS1, TIF5, RPL43A, YMC1, ARO7, FCY1, YPR063C, ROX1, SPE3, LTP1, TKL1, TEF1, SRP54, RPL11A, RPC40, MRD1, PIS1, AXL1, YPR127W, RPS23B, CTF4, RRP9, MEP3,
RRP15, NOC4, KRE6, SGV1, TIF3, CSA1, DPB2, DPM1, MLC2, RPC82, SNR84, GDH3, ECM1, CNE1, GCV3, CDC19, RBG1, MYO4, MAK16, PMT2, FUN26, ATS1, FUN30, CYS3, FUN14,
ERP2, SSA1, EFB1, ERP1, RFA1, SEN34, BUD14, FLO1, YBL113C, ATP1, BNA4, BRN1, RPL32, RPL23A, ALG3, ILS1, SSA3, RPS8A, YBL071C, AST1, PRS4, PRX1, SKT5, YBL055C, TOD6,
ECM13, FUI1, URA7, POL12, PET9, YBL028C, RPL19B, NCL1, MCM2, HAP3, RFT1, POP8, RRN6, LAA2, ALK2, HIR1, UTP20, ECM15, DSF2, HHT1, IPP1, GRX7, KAP104, CHS3, OLA1,
CDS1, RKM3, RPL4A, HMT1, ATP3, RPS11B, REB1, ORC2, TRM7, TAT1, ALG14, PFF1, ECM33, RPG1, UBC4, MIS1, RPL19A, RFC5, POL30, SRS2, TRL1, SCP160, PRY3, ICS3, APQ13,
SMC3, JEM1, PSF2, ARG2, UTP18, NUP82, IRC8, MTR4, NUP192, HCA4, YKR104W, YAR009C, YBR219C, YCR024C-B, YDR316W-B, YDR316W-A, YDR524C-B, YER160C, YER138C, YER137C-A, YGR161C-D, MIN10, YAR010C, YGR035W-A, RUF5-2,
YJR027W, YJR028W, LSO1, YJR026W, YLR157C-B, YKL096C-B, YLR035C-A, RRT15, YLR256W-A, YLR264C-A, YLR342W-A, YML045W, YML100W-A, YML054C-A, YML039W, YML040W, YOL103W-B, YOL038C-A, YOR142W-B, YOR142W-A, YPL257W-B, YPR158C-D, YPL152W-A, YPR137C-B, YPR137C-A,
YBL071C-B, AAP1, SUF7, YBR012W-B, YDR261C-D, YHR214C-B, YHR214C-C, YJR029W, YNCE0016C, YNCD0020W, YNCG0037W, YNCL0036C, YDR524W-C, YJL077W-A, MIN9, YPR170W-B, RUF5-1, RDN25-1, YHR054C-B, YKL104W-A, YHR052C-B

RNA-seq analysis - TF Over-expression vs WT (indirect evidence; PMID 36930734). Strain S288c. Condition: 4 hours: RNA-seq was performed under sporulation (meiotic induction) conditions. Overnight YPD cultures were diluted to OD600 of 0.1 in YPA (1% yeast extract, 2% peptone, 1% potassium acetate) and grown 16-18 h at 30°C. Cells were then resuspended at OD600 of 0.5 in 1% potassium acetate (Spo medium) supplemented with uracil, histidine, and leucine, and incubated at 26°C. RNA-seq samples were collected at 4 hours post-transfer to Spo medium. Genes negatively regulated (901):
PBY1, VPS15, MMS4, FES1, CMD1, TKL2, TEF2, TPS1, ATG14, IRA1, ARA1, SSE2, NTC20, RPS9B, RPL21A, PGI1, SDS24, ROT2, MTC4, SHM1, APE3, APA1, KTA1, YCL042W, GLK1,
GRX1, MXR2, YCP4, ADP1, PGK1, POL4, CWH43, PET18, PMP1, RPS14A, BPH1, TAF2, CPR4, SSK22, TRX3, MSH3, YCR099C, AAD3, ADY3, HBT1, FMP45, YDL218W, GDH2, PRR2, HEM3,
RTN2, RPL35A, PPH22, VMA1, SFA1, SCM3, ARF2, RPL35B, SRF1, CDC53, RPP1B, CDC48, YDL124W, EXP1, TRM3, NDE2, SUB2, RPS16B, MRK1, MDH3, YET3, PEX19, USO1, GPD1, GPM2,
RPN4, OSH2, NTH1, SNQ2, RPS11A, VPS54, REG1, RAD28, PST2, TPI1, RPS13, FMP16, TPS2, SED1, VPS41, AFR1, VTC5, SPO71, FOB1, ALT2, KIN1, MTC5, YCF1, DOP1, NUM1,
CPR1, SEC7, HSP42, ARG82, UBC1, CSN9, COQ4, UPC2, AHA1, ADR1, GTB1, CRF1, SIR4, YDR248C, DIN7, GLO2, GCN2, SSD1, SUM1, IPK1, MSN5, CNL1, GGA1, YPR1, XRS2,
CTS2, ATP17, RPP2B, ATO3, SYF1, RPL12B, ARO80, SSN2, RPS17B, ADA2, RPS18A, PPN1, TSA2, PKH3, RPL27B, PKH1, VPS3, SPG3, EMI1, EMI2, HSP31, STL1, DSF1, HHY1, PCM1,
FRD1, ECM10, VMA3, GLC3, EDC2, ERG28, RPL34A, FCY21, ICL1, RPS24A, PTP3, MRX1, TSC11, RPS8B, SSA4, RPL23B, YER121W, GLC7, GDI1, SPI1, RAD4, CHD1, DNF1, RPH1, RAD3,
BMH1, EMP47, LAM5, ACT1, RIM15, HAC1, BUD27, HSP12, BLM10, GSY1, AIP5, ROG3, RPL2A, IRC5, VID30, EDC1, BOL2, CHC1, POX1, HOS2, CDC55, RPS26A, XRN1, HUR1, PMR1,
AMS1, RPL9A, YGL140C, SEC27, RPL1B, ITC1, RPS2, GPG1, COQ8, MAD1, RPL7A, PNC1, RPL24A, CGR1, STF2, YGR025W, YGR026W, RPS25A, GSC2, NQM1, FMP48, GID10, ROM1, RPL11B, PIL1,
PDC6, CTT1, UTP22, MDR1, SHY1, YGR117C, RPS23A, SYF2, YGR130C, CAF130, BTN2, THI4, ECL1, RPL24B, GPC1, CHO2, CLC1, PSD2, PBP1, RNR4, UBR1, TDH3, YGR201C, TDA10, YGR210C,
ZPR1, RTA1, RPS0A, CRM1, PET54, PHB2, SPG1, MPC3, CPD1, SOL4, ENO1, GND2, RAD2, APL6, SLH1, YOR1, BGL2, ERV29, VMR1, RPL8A, GUT1, YHL017W, RPS20, ETP1, RPL14B,
SOD2, TDA3, RPL27A, MYO1, SLT2, RRM3, MSC7, BCD1, CUP1-1, CUP1-2, CPR2, HTD2, QNS1, PPE1, LAM4, KSP1, RTC3, HXT5, PAL2, GRE3, TRR2, SPS100, YHR140W, RPL42B, LAM1,
PEX18, ENO2, STB5, NVJ1, RPS4B, CRG1, POT1, GUT2, ESL1, REV7, OM45, RPL16A, QDR1, PRM5, NUP159, SDP1, HOS4, COX5B, PFK26, SLM1, XBP1, SGA1, RPS24B, RNR3, FIS1,
EFM4, RGI2, YIL055C, GPP1, RPL34B, CKA1, YKE4, VID28, INP51, MPH1, EGH1, YIR016W, IRC24, HYR1, GTT1, UBP12, SOP4, RPS14B, RPS22A, MNN5, ATG36, RPL17B, CPS1, TPK1, YJL163C,
JJJ2, FMP33, VPS35, ROQ1, RPS21B, URA2, TRK1, MTC1, NCA3, RNR2, BBC1, TPH3, CYR1, MHO1, TDH2, SPC1, RAV1, RAD26, TAH11, UTR1, MNN14, ARP3, OPI3, EMC2, RPS5,
RSF2, IML1, HIR3, RPS4A, YJR146W, BAT2, AAD10, MCH2, JEN1, URA1, UBA1, TOR2, PEX1, SDS22, PXA2, FAT3, RPL17A, KKQ8, APE2, RPS27A, GPM1, NNR2, MCR1, MRP8, TGL1,
YKL107W, SEG2, APE1, YKL097C, CWP1, YKL091C, YET1, MNR2, FBA1, UGP1, TUL1, GPX1, CAP1, BYE1, OSH6, YKR018C, SAP190, DAL80, GAP1, FMP46, TRK2, RPS21A, ECM4, TRZ1, PRP16,
PTR2, RPL40B, MLP1, FLO10, YBT1, RPL8B, VPS13, UBI4, RIX7, YLL032C, HSP104, PAU17, SSA2, POM33, BPT1, PUF3, SPO75, THI73, AAT2, RPL15A, SMF3, PDC1, YLR046C, RPS0B, RPL22A,
XYL2, LAM6, RPL10, EMP46, GEP5, NYV1, REX3, AHP1, DCN1, PDC5, PEP3, STM1, YLR152C, YLR162W, MAS1, SHH4, SEC10, RPS31, APS1, IDP2, TFS1, RPL37A, ATG26, CPR6, MSC3,
ECM22, IRC20, SYM1, HAP1, GSY2, HSP60, RPS28B, BOP2, DCS1, ECI1, COQ11, ACO1, IMH1, ATG39, RPL38, TMA10, RPS25B, RPP0, YLR345W, DIC1, BUD8, ILV5, RPS22B, ROM2, FBP1,
IKI3, STE23, RPL31B, CTR3, ATG17, TUS1, SEN1, CNA1, SEC39, RPS1A, SIR3, VMA6, RPL6B, SST2, FMP27, YML131W, MSC1, NAB6, COQ5, NUP188, TSL1, CFF1, RPL6A, TCB3, COG8,
DAK1, RPS1B, HUG1, AMD1, RPS18B, RPS17A, PSP2, GLO1, PLB2, YMR007W, EIS1, CCS1, SUB1, ARA2, STB2, ABF2, YMR085W, PDL32, YMR090W, SNZ1, YMR103C, YPK2, PGM2, YKU80, SPG4,
HFD1, YMR114C, ASC1, SHH3, ASI1, EPO1, POM152, GAT2, PSO2, RPL13B, RPS16A, DNF3, ALD3, ALD2, DDR48, PAI3, SIP18, ECM5, HSC82, SPG5, RPL36A, YMR196W, PFK2, ESC1, TAF7,
RPS10B, PEP5, BCH1, DFG5, RPL20A, RKR1, GAD1, HOR7, ROY1, TIF11, CUE1, URA10, ATR2, YKU70, ADH2, UBP15, YMR315W, SNO4, ERR3, PEX6, RPS19B, MON2, HCH1, ERG24, GOR1,
SIP3, JJJ1, MGS1, YNL208W, SPS19, NNR1, YNL195C, YNL194C, YNL193W, RHO5, RPS3, MPF1, YNL140C, SRV2, YNL134C, MLS1, YNL115C, PHO23, RPS7B, YPT53, NST1, TOP2, MKT1, APJ1, RPL16B,
RPL9B, YDJ1, VAC7, LAP2, PBI2, HEF3, IDP3, SIS1, LST8, ATO2, SOL1, EGO4, LYS9, MAN2, IMA2, FRE7, GRE2, PEX11, RIB4, RTC1, VPS68, RPL25, MDH2, HRP1, RPS19A,
RPL18A, RRI2, DUF1, PHM7, ATG34, IRA2, RIB2, INP54, CRT10, MAM3, GPD2, THI20, PSH1, DDR2, RPS15, RPP2A, OPI10, YOL024W, DNL4, SGT2, YOR019W, STI1, CIN5, AKR2, VHS3,
LPX1, TCB1, RPS7A, INP53, RIO1, GCY1, UBP2, IDH2, MTR10, PNS1, GLN4, DCS2, ALE1, GSP2, YOR186W, ULS1, RET1, SPR2, DSC3, HER1, RPL33B, NAT5, TPO4, FSH3, RDL1,
YOR289W, YPK9, RPS10A, MUM3, MBF1, RPL20B, PDR10, KRE5, PUT4, SOG2, GDS1, RPS12, ALD4, YOR387C, HSP33, ERR1, PAU21, ERR2, HSP32, YPL278C, YPL277C, FUM1, RPL36B, GYP5, HSP82,
YAR1, USV1, GRE1, FMP40, TPK2, RPL7B, APL5, UIP4, TRE1, REV3, SET6, PEP4, YPL150W, RPL33A, GIP3, RPL5, RNY1, SSE1, SSU1, RPS6A, YDC1, RPS9A, YPL080C, RPL21B, GCR1,
VPS28, ALD6, EGD1, PMA2, RQC2, NCR1, LSP1, ULA1, PDH1, ICL2, ATH1, RPL43A, THP3, ATG11, OPY2, TEF1, GRS2, SUA7, YPR089W, NVJ2, TMH18, RPL11A, RGC1, CTR1, YPR127W,
RPS23B, YPR148C, PIN3, NCA2, CUR1, GPH1, YPR172W, GDB1, AQY1, COX1, GDH3, BDH2, BDH1, ACS1, FLC2, CDC19, FRT2, PSK1, FUN14, SSA1, EFB1, VPS8, PAU7, SRO77, ECM21,
BRN1, RPL32, NUP170, SSA3, UBP13, MOH1, EDE1, FUI1, RPL19B, PEP1, ECM15, UGA2, GRX7, GAL7, SCO2, OLA1, GIP1, RPS11B, YBR053C, YRO2, MRX18, AKL1, CNM1, BAP2, TAT1,
HSP26, UBC4, RPL19A, IST2, TDH1, KAR2, YKR104W, YAR009C, COQ21, YCL012C, YCR024C-B, YDR034C-D, YBL005W-B, SNR19, RDN18-2, CSH1, YDR316W-B, YER160C, YER138C, YGR161C-D, MIN10, YGR027W-B, YGL188C-A, RUF5-2, YGR204C-A,
YHR050W-A, YIR021W-A, YJR027W, YJL113W, YJR026W, YKL096C-B, YLR035C-A, TAR1, YLR264C-A, DPA10, YML045W, YMR045C, GIP2, YMR175W-A, MIN3, YMR247W-A, EMT2, YOL103W-B, YOL038C-A, MCO10, YOR142W-B, YOR142W-A, YOR381W-A, YPL257W-B, YPR158C-D,
YPL119C-A, YBL071C-B, 15S_RRNa, 21S_RRNa, SUF6, YDR210W-B, YDR261C-D, YDR261W-B, YGR161W-B, YJR029W, YNL054W-B, YOR192C-B, YOR192C-C, YNCH0006C, YNCD0020W, SCR1, YBL100W-B, MEO1, MIN7, YCL048W-A, YIL105W-A, DPC7, RUF5-1, RDN18-1, YHR054C-B,
YHR052C-B

RNA-seq analysis - TF Over-expression vs WT (indirect evidence; PMID 36930734). Strain S288c. Condition: 6 hours: RNA-seq was performed under sporulation (meiotic induction) conditions. Overnight YPD cultures were diluted to OD600 of 0.1 in YPA (1% yeast extract, 2% peptone, 1% potassium acetate) and grown 16-18 h at 30°C. Cells were then resuspended at OD600 of 0.5 in 1% potassium acetate (Spo medium) supplemented with uracil, histidine, and leucine, and incubated at 26°C. RNA-seq samples were collected at 6 hours post-transfer to Spo medium. Genes negatively regulated (796):
PBY1, MMS4, FES1, RAD16, TKL2, TEF2, TPS1, ATG14, IRA1, ARA1, SSE2, PGI1, SDS24, ROT2, MTC4, SHM1, BIT2, UBX7, APE3, MAL33, APA1, YCL042W, GLK1, SRO9, GFD2,
GRX1, MXR2, YCP4, ADP1, PGK1, PET18, HSP30, PMP1, BPH1, SOL2, TRX3, KIN82, THI13, ADY3, HBT1, FMP45, YDL218W, PRR2, HEM3, RTN2, PPH22, VMA1, RPL41A, INH1, SFA1,
PPH21, RPL41B, SRF1, CDC53, STF1, RPP1B, YDL129W, CDC48, YDL124W, ATG20, NDE2, SUB2, MRK1, MDH3, YET3, KNH1, GPR1, ARP2, RTK1, GPD1, GPM2, RPN4, NTH1, ATG31, REG1,
RAD28, PST2, TPI1, FMP16, SED1, VPS41, SPO71, TMS1, ARP10, KIN1, YCF1, KGD2, NUM1, CPR1, SEC5, HSP42, ARG82, UBC1, CAB5, RAV2, COQ4, AHA1, YDR215C, CRF1, PCF11,
IVY1, YDR248C, HSP78, YDR262W, DIN7, MTH1, GCN2, SSD1, PFU1, SUM1, MSN5, HXT7, HXT6, HXT3, CNL1, GGA1, YPR1, ATO3, RVS167, RPS17B, ADA2, RPS18A, PPN1, TSA2, PKH3,
SNF1, PKH1, ITR1, EMI2, HSP31, DSF1, HHY1, TCA17, FRD1, UTR5, ECM10, VMA3, GLC3, VAB2, EDC2, ERG28, ACA1, SPO73, PIC2, RPS24A, MRX1, YER084W, AST2, SSA4, SLX8,
YER121W, SAK1, COX15, SPI1, RAD4, DNF1, RPH1, BMH1, AQY3, EMP47, RGD2, LAM5, ACT1, BUD27, MDJ1, HSP12, BLM10, GSY1, RPL2A, SAP155, HXK1, PDE1, VID30, EDC1, MIG2,
YGL204C, HOS2, CDC55, XRN1, HUR1, PMR1, AMS1, GPG1, SGF73, PNC1, MIG1, ATE1, PMC1, CDH1, STF2, GSC2, NQM1, FMP48, MCO32, SPR3, GID10, ROM1, PIL1, PDC6, CTT1,
MDR1, GTF1, YGR111W, SHY1, YGR117C, YGR130C, VPS62, BTN2, THI4, ECL1, RPL24B, CHO2, PEX35, PBP1, RNR4, UBR1, TDH3, YGR201C, TDA10, TRX2, YGR210C, ZPR1, RTA1, RPS0A, CRM1,
PHB2, SPG1, CPD1, SOL4, ENO1, COQ6, GND2, RAD2, YOR1, BGL2, ERV29, IMA1, GUT1, YHL017W, ETP1, SOD2, TDA3, RPL27A, YHR022C, CUP1-1, CUP1-2, CPR2, QNS1, PPE1, YHR078W,
KSP1, RTC3, HXT5, PAL2, GRE3, YPT35, TRR2, YHR138C, SPS100, PEX18, ENO2, NVJ1, RPS4B, CRG1, YHR210C, IMA3, POT1, GUT2, OM45, PRM5, NUP159, SDP1, HOS4, COX5B, PFK26,
SLM1, AIM19, RCI37, RPN2, RNR3, FIS1, EFM4, YRB2, ARC15, RGI2, YIL055C, GPP1, RPL34B, MMF1, PCL7, CST6, EMA17, YKE4, VID28, IRC24, HYR1, GTT1, UBP12, RPL39, MNN5,
ATG36, TPK1, YJL163C, ROQ1, IRC9, RPS21B, URA2, TRK1, MTC1, RNR2, BBC1, TPH3, CYR1, MHO1, TDH2, SPC1, RAV1, RAD26, SSC1, TAH11, ANB1, UTR1, PTK2, MNN14, ARP3,
OPI3, MOG1, BNA2, TMH11, EMC2, FIP1, YJR096W, LIH1, YJR115W, TDA4, ENT3, RSF2, HOM6, RPS4A, AAD10, MCH2, URA1, UBA1, PEX1, MIA40, SDS22, FAT3, KKQ8, PIR3, GPM1,
NNR2, MCR1, MRP8, RRN3, YKL107W, YKL097C, CWP1, YKL091C, STB6, YET1, MNR2, FBA1, TUL1, GPX1, CAP1, BYE1, YKR018C, FMP46, GPT2, YKR075C, ECM4, PRP16, PCK1, UBP11, COF1,
YBT1, VPS13, UBI4, HSP104, PAU17, SSA2, POM33, BPT1, PUF3, SPO75, THI73, RPL15A, SMF3, PDC1, XYL2, LAM6, EMP46, GEP5, NYV1, REX3, AHP1, DCN1, PDC5, STM1, YLR152C,
YLR162W, SHH4, IDP2, TFS1, RPL37A, ATG26, CPR6, MSC3, CCC1, IRC20, RCK2, SSP120, SYM1, HAP1, HSP60, RPS28B, DCS1, COQ11, YLR297W, ACO1, PEX30, RPL38, TMA10, RPS25B, YLR345W,
DIC1, LUG1, RPS22B, FBP1, SFP1, CNA1, VMA6, RPL6B, FMP27, YLR460C, YML131W, MSC1, YML119W, NAB6, COQ5, UFO1, RPL6A, TCB3, DAK1, ITT1, RPS1B, HUG1, AMD1, RPS17A, PSP2,
GLO1, PLB2, YMR007W, EIS1, ARA2, AAC1, YMR084W, YMR085W, PDL32, YMR090W, AIP1, YMR103C, PGM2, SPG4, HFD1, YMR114C, ASC1, SHH3, ASI1, GID8, RIM11, YMR141C, RPS16A, PAH1, ALD3,
DDR48, PAI3, SIP18, ECM5, YMR181C, HSC82, SPG5, YMR206W, DFG5, GAD1, HOR7, MLO1, ROY1, CUE1, URA10, ATR2, YKU70, ADH2, TGL3, YMR315W, FET4, YMR320W, SNO4, ERR3, KRE1,
HCH1, ERG24, GOR1, SIP3, NRD1, YTP1, ATG4, YNL208W, SPS19, NNR1, YNL195C, RPS3, YGP1, MPF1, YNL140C, SRV2, YNL134C, FYV6, MLS1, YNL115C, YPT53, NST1, MKT1, APJ1, RPL9B,
YDJ1, MTQ1, LAP2, SSN8, PBI2, HEF3, IDP3, SIS1, LST8, ATG3, SOL1, EGO4, ARC35, PUL4, YNR071C, MAN2, IMA2, FRE7, GRE2, RIB4, RTC1, VPS68, MDH2, HRP1, RRI2,
COQ3, DUF1, ADH1, YOL085C, PHM7, ATG34, ATG19, IRA2, DSC2, RIB2, INP54, CRT10, MAM3, GPD2, THI20, DDR2, OPI10, YOL024W, DNL4, SGT2, ROD1, YOR019W, HSP10, STI1, CIN5,
HMS1, AKR2, VHS3, SGT1, YOR062C, TCB1, ECM3, RPS7A, INP53, RIO1, GCY1, UBP2, ATG40, PNS1, DCS2, GSP2, YOR186W, THI72, SPR2, AIM41, MCP1, WTM1, NAT5, TPO4, FSH3,
RDL1, YOR289W, RPS10A, MUM3, MBF1, PDR10, SCD5, GDS1, RPS12, ALD4, YOR387C, HSP33, ERR1, PAU22, ERR2, HSP32, FUM1, RPL36B, GYP5, YPL247C, HSP82, VMA11, FAS2, USV1, GRE1,
FMP40, TPK2, OXR1, APL5, UIP4, DAP1, REV3, SET6, PEP4, MKK2, RDS2, COX11, RNY1, IDI1, SSE1, ATG21, PNG1, SSU1, RPS6A, YPL088W, YDC1, RPS9A, YPL080C, GCR1, ALD6,
CAM1, EGD1, PMA2, RQC2, NCR1, LSP1, ULA1, YPR015C, ATH1, YOP1, ERV2, THP3, ATG11, OPY2, TEF1, GRS2, SUA7, YPR089W, NVJ2, TMH18, RGC1, CTR1, YPR127W, RPS23B, PIN3,
CUR1, GPH1, RHO1, YPR172W, GDB1, AQY1, COX1, GDH3, BDH2, BDH1, AIM2, CDC19, FRT2, PSK1, TPD3, FUN14, SSA1, PAU7, SRO77, BRN1, RPL32, SSA3, UBP13, SAS3, MOH1,
RRT1, EDE1, YBL029C-A, PEP1, ECM15, SCO2, OLA1, ETR1, GIP1, YBR053C, YRO2, MRX18, AKL1, CNM1, BAP2, HSP26, ECM8, UBC4, RPL19A, TOK1, MPM1, TDH1, KAR2, NFT1, YKR104W,
YAR009C, COQ21, YCL012C, YCR024C-B, YDR034C-D, CSH1, YER160C, YER138C, YER137C-A, YER188C-A, YGR161C-D, MIN10, SNR17A, RUF5-2, YGR204C-A, SNR11, YHR007C-A, YIR018C-A, YJR027W, YJR026W, YLR035C-A, TAR1, YLR256W-A, YLR264C-A, NME1,
GIP2, YMR175W-A, MIN3, CMC4, YMR247W-A, YNL042W-B, YOL103W-B, YOL038C-A, MCO10, YOR032W-A, YOR142W-B, YOR142W-A, YPL257W-B, YPR158C-D, YPL119C-A, YPL060C-A, YAL037C-A, 15S_RRNa, 21S_RRNa, SNR45, SNR59, SNR66, SUF7, YJR029W, YLR410W-B,
YLR412C-A, YNCE0016C, YNCG0003C, YNCD0008W, YNCN0009W, YNCM0033C, SCR1, MIN6, COX26, MEO1, MIN7, YCL048W-A, CMI8, YGL194C-A, YIL105W-A, DPC7, RUF5-1, RDN18-1, RDN25-1, YHR054C-B, YHR052C-B

RNA-seq analysis - TF Over-expression vs WT (indirect evidence; PMID 36930734). Strain S288c. Condition: 0 hours: RNA-seq was performed under sporulation (meiotic induction) conditions. Overnight YPD cultures were diluted to OD600 of 0.1 in YPA (1% yeast extract, 2% peptone, 1% potassium acetate) and grown 16-18 h at 30°C. Cells were then resuspended at OD600 of 0.5 in 1% potassium acetate (Spo medium) supplemented with uracil, histidine, and leucine, and incubated at 26°C. RNA-seq samples were collected at 0 hours post-transfer to Spo medium. Genes positively regulated (1241):
EXO84, MUD1, CBP6, ATG14, SHE3, YBR138C, ATG42, MRPS9, RTC2, YSW1, TBS1, UBS1, POP7, PEX32, FZO1, MSI1, KTR4, COS111, FTH1, AME1, NGR1, SDS24, ATG12, TDP1, YBR225W,
OM14, VVS1, UBX7, SAF1, YBR284W, BSD2, MAL31, PEX34, PBN1, LRE1, POF1, MGR1, GID7, LEU2, PGS1, CIT2, ADY2, SLM5, SYP1, SNT1, BUD5, MATALPHA2, TVS1, PAT1, PTC6,
AHC2, KIN82, CDC39, OCA4, HMRA2, HMRA1, ADH7, GUD1, GYP7, WHI4, HBT1, FMP45, PRR2, RTN2, YDL199C, SNF3, MRX19, YDL177C, PAR32, UGX2, DHH1, STE7, CLB3, MSH5, ATG9,
CRD1, RPO21, RGT2, SRF1, STF1, HNT1, SNA4, IWR1, YDL114W, ATG20, MSS2, PHO2, UBX3, ASM4, RXT3, BDF2, MBP1, MCH1, PBP4, MRP10, FAD1, MTF2, PRM7, BSC1, MPS1,
MRX9, RTK1, RPN4, SLX5, YDL012C, MED2, NHP10, RCR2, MAF1, SOK1, ENA2, RSM10, CDC34, AIM7, OCA6, DOA4, FMP16, TPS2, SED1, SLU7, ILT1, GIS1, BMH2, TVP15, TMS1,
ALT2, MRPL1, ECM18, FIN1, PEX7, TAF12, NUM1, CTH1, ENT5, SSY1, SEC5, STB3, SEC7, SDH4, CDC1, MSS116, REF2, CAB5, CBS2, VPS64, RAV2, COQ4, MSC2, MSS4, ADR1,
SPR28, MFB1, CRF1, IVY1, RTN1, PEX5, TRS23, PAM1, RMD5, CTA1, YDR262W, PEX10, CCC2, PMP3, MRX10, INM2, SSD1, DPL1, PFU1, PIB1, RAD34, OMS1, MCM21, YFT2, SWA2,
PEX3, UBX5, ATP22, SBE2, TRP4, GGA1, ESC2, SDH6, COI1, CIN10, RVS167, SAC7, DIT1, MRP20, SIZ1, DFM1, CAD1, SNX41, CYM1, NPL3, PPZ2, LRS4, TSA2, HEH2, MRPL28,
STP1, UGO1, YDR476C, SNF1, PEX29, PHO8, VPS72, RSM28, SEC20, SPG3, PSP1, GRX2, APA2, KRE28, YEL073C, DLD3, HXT13, NPR2, PRB1, SDD1, CYC7, URA3, EAF5, PMP2, GTT3,
VAC8, UBC8, VAB2, SEC3, PRP22, FAA2, GPA2, YAT2, GAL83, ZRG8, GLN3, ACA1, SAP1, RSM18, PCL6, FCY22, CEM1, THO1, YER079W, SER3, YER084W, LDM1, AIM11, UBP9, UBC6,
LSM4, YER121W, YCK3, RSP5, SAK1, YER135C, RTR1, UBP5, SPI1, UBP3, SPT2, BCK2, GRX4, TMT1, FMP10, TOG1, YER187W, YFL065C, THI5, LAM5, YFL040W, RPO41, STE2, EPL1, IES1,
YPI1, FAR7, UBP6, CMK1, IGD1, ATG18, ROG3, PES4, OSW7, SAP155, MRX20, RMD8, COS12, YGL262W, HFM1, RMR1, HAP2, SEC15, SHE10, MDM34, MIG2, SIP2, POX1, MDS3, DSD1,
IME4, CDC55, MND1, GTS1, ATG1, MPT5, YRB30, AIM14, GPI10, HUL5, MRM2, RSM23, CWC23, SOH1, MET13, NAB2, VPS73, MMS2, LCL3, MIY3, MPC1, AFT1, PKP2, RAD6, PRM8,
MIG1, SCW11, PGD1, PIB2, JAC1, PUF4, MPO1, BRP1, PMC1, COG7, CDH1, ERP6, PRP18, ECT1, STF2, SNU71, MTL1, TIM21, MTE1, RME1, TAM41, FMP48, MCO32, RSC1, YGR067C,
ROM1, ENV11, MRPL25, PEX8, TOM20, MDR1, PCP1, CLD1, SHY1, YGR122W, YGR127W, YGR130C, FHN1, LSB1, ECL1, CCM1, RTS3, MSM1, CBP4, OKP1, QCR9, PDX1, XKS1, SNG1, PCT1,
ADE3, SER2, SLI1, HSV2, SPG1, YGR237C, KEL2, YAP1802, SOL4, MGA1, COQ6, MTM1, BIO2, MAL11, YHL049C, COS8, ECM34, YHL042W, MUP3, WSC4, RIM101, YHL026C, RIM4, OPI1, APM2,
YHL008C, HSE1, QCR10, LEU5, NEM1, STP2, YSC84, RRF1, FYV4, IRE1, LAM4, NAM8, RTC3, YNG2, MSR1, PAL2, YPT35, YHR131C, YCK1, YHR138C, SPS100, YHR139C-A, LAM1, KEL1, TDA11,
PEX18, YAP1801, PRP8, ATG7, YHR180W, PFS1, KOG1, MDM31, NVJ1, AIM18, SKN7, YHR218W, CSS1, POT1, AIM20, COA1, UBP7, RRD1, ATG32, NDC80, SSL2, TMA108, VHS2, ASG1, TAO3,
SDP1, PFK26, SLM1, YIL102C, XBP1, FMC1, FYV10, PRK1, YIL089W, AIM19, SDS3, RCI37, SPO22, MAM33, SEC6, YIL060W, YIL059C, VHR1, YIL055C, NEO1, MET30, PIG2, AGE2, PKP1, NOT3,
CST6, CAP2, BCY1, ULP2, VID28, PDR11, NAS2, YIA6, MPH1, AIM21, DJP1, PAN1, VLD1, RPR2, YIR016W, YAP5, FLO11, INA22, MND2, OPT1, YJL206C, NCE101, ATG36, KRE9, HAL5,
TPK1, YJL163C, FMP33, HSP150, FBP26, SNA3, IDS2, ROQ1, IRC9, YAK1, YUR1, PBS2, GSM1, PET130, BBC1, CYR1, COX16, APL1, MHO1, PEX39, TES1, REC107, LSM8, RAV1, PET191,
HUL4, MLO127, VPS55, SSC1, PTK2, NTA1, TOR1, ACF4, GRR1, JSN1, FIP1, IME1, YJR096W, ECM27, LIH1, ABM1, CPA2, PXP2, YJR115W, IBA57, DAN4, PGU1, COS5, SRY1, JEN1,
STE6, EAP1, PTK1, SDS22, ACP1, CNB1, HYM1, PXA2, FAT3, MTR2, NNK1, KKQ8, PIR1, YKL162C, RCN1, DBR1, AVT3, MRPL31, CMC1, APL2, RCI50, MYO3, PMU1, YPK1, SSH4,
DGR2, AAT1, YPF1, MTC2, MBR1, YKL091C, AAN1, YKL063C, BLI1, MPE1, DEF1, MDM35, MMO1, PHD1, RGT1, TUL1, IXR1, GPX1, PAN3, SKA1, SPT23, HCS1, PUT3, PRP40, MRP17,
ECM9, MRPL13, RSC4, FOX2, YPT52, YKR015C, HEL1, ALY1, SET3, GMH1, SPO14, DID2, FMP46, TRK2, HFL1, RHO4, GLG1, GPT2, SIS2, YKR075C, TGL4, ESL2, SKG1, PAU18, JLP1,
YCT1, SDH2, VPS13, ISA1, POM33, KNS1, COX19, PSR1, COX17, YLR001C, SSK1, PSR2, PAU23, AFB1, IES3, NRS1, OSW2, PER33, XYL2, SIC1, SRL2, ALT1, SUL2, NYV1, GIS3,
CHA4, ICT1, REX3, MSL5, CLF1, SRN2, YPS1, TIS11, SLS1, PUT1, GID11, YLR152C, YLR159W, YLR161W, SHH4, TAG1, RFX1, YLR177W, TFS1, UPS1, NCW2, COQ9, HMX1, ENT2, ATG38,
MSC3, YLR225C, FAR10, LIP2, VPS34, CSC1, SYM1, NDL1, YLR257W, GSY2, PDR8, BOP2, CMG1, SMD2, PUT7, ECI1, GUF1, COQ11, SEC72, YLR297W, YHC1, NKP2, CHS5, JIP3, MID2,
VRP1, YLR345W, CIS1, ORM2, LUG1, ATG33, SSQ1, ROM2, STP3, NAM2, ART10, BDF1, BLS1, INA1, PUN1, VPS36, DCK1, TUS1, ECM30, MRPL4, HMG2, RIF2, COX14, MSC1, RSC9,
NDI1, YML119W, NGL3, ATR1, PML39, TSL1, TDA9, SMA2, SML1, CMP2, CYB2, AIM32, CAT2, YMD8, SRC1, RAD52, RCF1, YML6, CVM2, UBX2, GLO1, YML003W, MVP1, HXT2, FMS1,
MAC1, MRPL3, CSI1, FAR8, RSF1, EIS1, ARP9, RCH1, MIH1, YET2, STB2, RNA14, ARG7, AEP1, SOV1, RCO1, VPS20, ISF1, YMR084W, YMR085W, SNZ1, MTG1, MUB1, YPK2, SPG4,
EUC1, FOL3, YMR114C, MGR3, NCW1, DLT1, REC114, GID8, GAT2, RIM11, SIP5, YMR141C, SWP1, YIM1, TPP1, CVM1, MSS11, ALD3, ALD2, YMR181C, RGM1, MRPS17, GYL1, ICY1, VTI1,
INP1, YMR206W, MRPL44, GAD1, GTO3, HOR7, GFD1, PET111, TPS3, PPA2, PRM15, CAT8, GPI12, DSS1, TDA1, HER2, LIP1, DYN3, UBP15, GLC8, TGL3, YMR315W, EGT2, KRE1, VNX1,
PFS2, PHA2, ATP11, DAL82, SKP2, BXI1, MON2, MRX6, RIM21, CAF40, CAF120, BNI1, LYP1, PIK1, MRPL17, KEX2, ELA1, ALG9, RRG9, VID27, MRX7, YNL208W, SPS19, WHI3, SLZ1,
YNL195C, YNL194C, YNL193W, CHS1, YNL190W, YNL184C, SKO1, YGP1, ASI2, PGA1, IGO1, INN1, YNL146W, MPF1, EAF7, DCP2, MET4, AVT4, RAS2, YPT53, YNL092W, NST1, NIS1, APJ1, MKS1,
MLF3, SLM2, LAP2, NCE103, YNL033W, SSN8, ARK1, YNL019C, YNL018C, PBI2, SPO1, IDP3, MRP7, ATO2, SWM2, VPS27, ATG3, CSE2, SNF12, SSK2, ABZ1, SOL1, EGO4, AGA1, PET494,
FPK1, MNT4, YNR064C, PDR18, HXT17, HPF1, SPT20, MSN1, PAP2, SKM1, MDY2, WSC3, IZH4, PKH2, HAL9, PHM7, ATG19, IRA2, DSC2, THP1, SDH5, HST1, AIM39, DDR2, GAL11,
RRT8, LDS2, NGL1, YOL036W, OPI10, LAG2, IFM1, TOS7, IRC10, HRD1, HTZ1, SIN3, PHO80, SLG1, TIR4, RTS1, YOR015W, ROD1, YOR019W, AHC1, CIN5, YOR029W, DFG16, VHS3, ASE1,
SLD7, CKA2, GYP1, SKI7, OST3, PTC5, YOR097C, VAM3, RGS2, TFC7, AZF1, GCY1, UBP2, ADE2, VPS17, BAG7, SIA1, SFL1, ARP8, MDM32, MRPL23, PET123, PNS1, YRR1, LCB4,
YRM1, DCS2, HEM15, MPC54, GAC1, LAS17, SPR1, PEX27, PTP2, NPT1, MGM1, RCN2, MCT1, DSC3, HER1, MCP1, MGE1, ESA1, TRE2, CDC31, HNT3, DSE3, HRK1, RIM20, YOR289W,
YOR292C, TIM18, FAA1, LDB19, FRT1, SNC2, SCD5, MIP1, PYK2, TFB6, MSC6, SNX3, PIP2, NDD1, YOR385W, FDH1, KAR9, PLC1, DIP5, YPL261C, CUB1, APM1, YPL257W, YPL247C, ENV7,
USV1, YPL229W, PCL8, CBP3, HRR25, TPK2, YIG1, CSM4, OXR1, RSA1, NAB3, UIP4, MRN1, TCO89, CBC2, MRPL40, COX10, MRX4, ATG29, SET6, MLH3, PET20, PRM4, ATG5, PXA1,
FRK1, UME1, ISU1, COX11, RNY1, VPS30, DBP1, HOS3, BEM3, CQD1, BRO1, UBP16, RGL1, GRX5, SUR1, KTR6, ARL3, DIG1, MET31, ULP1, SWI1, TAF3, AEP3, LSP1, CIT3,
YPR003C, HAA1, CCL1, ATH1, CSR2, TIP41, PUF2, SMK1, SEC8, JID1, MDM36, YPR084W, NVJ2, RDS3, SYT1, YPR096C, SNT309, ISR1, GLD1, RRG8, THI22, SCD6, TOM5, NCE102, SUE1,
MET16, BSP1, AOS1, SEC23, SMX3, GDB1, ARR3, YPR203W, SNR86, ATP6, BDH2, GPB2, PEX22, ACS1, CDC24, FUN19, PRP45, GIP4, SNC1, FRT2, SAW1, PSK1, TPD3, SYN8, DEP1,
MDM10, CDC15, PRM9, YAT1, YBL111C, PKC1, RTG3, ECM21, SCS22, HOI1, BOI1, CDC27, PET112, ATG8, UBP13, SEF1, SHP1, PTC3, PIN4, SEC17, EDE1, APL3, YBL029C-A, PEP1, FUS3,
ACH1, SLA1, PDR3, RER2, GPI18, RCR1, UGA2, GAL10, ETR1, YPK3, CSG2, FAT1, ZTA1, FMP23, REG2, AKL1, BAP2, YBR071W, YBR085C-A, IST2, KHA1, TOK1, DPB11, EXO70, TAX4,
YJL070C, MPM1, BNA3, IKS1, ZAP1, CHM7, UBX6, AIM22, MHP1, SNX4, BET4, YBR221W-A, TYC1, YCL012C, YCR095W-A, YDR003W-A, RDN18-2, RDN25-2, YDR246W-A, IMP21, YER053C-A, ITS2-1, YER175W-A, YFL041W-A, SNR17A,
SNR190, TLC1, YGR109W-B, SNR11, RDN58-2, YIL082W-A, DPI8, RDN37-2, YLR154C-G, ERI1, GIP2, CMC4, YMR247W-A, ITS1-1, YOR376W-A, COA2, SPO24, MNC1, SNR31, SNR34, SNR35, SNR37, SNR40, SNR41, SNR5,
SNR51, SNR70, SUF2, SUP53, SUS1, YCL020W, YGR174W-A, YHR214C-D, RPM1, RPR1, SCR1, MIN6, YLR157W-D, FMP49, DPC13, YPR145C-A

Microarray hibridization - wt vs TF overexpression (indirect evidence; PMID 37639444). Strain S288c. Condition: YPAc sporulation medium. Genes positively regulated (136):
MEC1, SLI15, YBR184W, PCH2, PBP2, SPO23, POP4, RIF1, YBR284W, COS2, PRD1, ADY2, YDL247W-A, HO, NUS1, CMR1, MSH5, QRI1, LUC7, BDF2, MCH1, MLG1, SCC2, UME6, ZIP1,
PHO92, PAC11, MEI4, DMC1, SMC1, MSH4, ULI1, HFM1, ZIP2, DOC1, MCM6, SAE2, YGL081W, MPS2, VIR1, HOP2, AMA1, COS8, ECM29, RIM4, SPO11, SPO13, SPO16, REC104, SMN1,
NDC80, CSM2, SPO22, HOP1, ULP2, IRR1, ATG45, YIR044C, IMA5, INO1, IME2, HUL4, IME1, COS5, COS9, SLD2, SRX1, PUT3, YKR005C, FOX2, RNP1, RRT7, UBR2, YLR030W, MLO50,
KIN2, TOP3, RED1, PIG1, REC102, COS3, YML089C, UNG1, SPO20, PEX9, NAT4, PDS5, SRT1, SAS2, REC114, ALD2, HFA1, ATR2, FKS3, COS1, RFA2, BSC4, POL2, MER1, SLZ1,
CUZ1, SPO1, NDJ1, YSP3, RTS2, CRC1, MPC54, SLK19, ISU2, HUA2, MNE1, MEK1, YOR365C, IPL1, RKM1, CSM4, MLH3, PXA1, SPC29, SRL4, CIT3, REC8, CLB5, AXL1, CSA1,
ACS1, RFA1, YBL112C, PSY4, STU1, FMT1, YBR064W, RDH54, SIP4, ARG3, SMC3
